Reaction: 4-hydroxy-3-(all-trans-octaprenyl)benzoate + H(+) + O2 + NADPH = NADP(+) + 3,4-dihydroxy-5-(all-trans-octaprenyl)benzoate + H2O
Mass and charge balanced.

The same reaction in each source database:
- MetaCyc: 4-hydroxy-3-octaprenylbenzoate + dioxygen + NADPH + H+ => 3,4-dihydroxy-5-all-trans-octaprenylbenzoate + H2O + NADP+
- ModelSEED: NADPH + O2 + H+ + 3-Octaprenyl-4-hydroxybenzoate = H2O + NADP + 3,4-dihydroxy-5-all-trans-octaprenylbenzoate

Names: RXN-9277.c
EC numbers: 1.14.13.-; 1.14.13.M81
Source identifiers: MetaCyc RXN-9277, ModelSEED rxn25474
MetaNetX MNXR122738
